# TAX1BP3
Organism: Homo sapiens

Complexes listed under this subunit:
- TAX1BP3 x2, KCNJ4 x2 [PDB; PDB:3gj9]
- TAX1BP3 x2 [PDB; PDB:4e3b, PDB:4nnl, PDB:4nnm, PDB:3sfj]